Pathway: fatty acid beta-oxidation
Organism: Enterobacter cloacae

Class: Lipid metabolism

Member: 3-ketoacyl-CoA thiolase, gene fadA, UniProt Q9F0Y6, EC 2.3.1.16
  an acyl-CoA + acetyl-CoA = a 3-oxoacyl-CoA + CoA [RHEA:21564]
  Location: Cytoplasm
  Function: Catalyzes the final step of fatty acid oxidation in which acetyl-CoA is released and the CoA ester of a fatty acid two carbons shorter is formed.
  Evidence for the pathway: by sequence model
Member: Fatty acid oxidation complex subunit alpha, gene fadB, UniProt Q9F0Y7, EC 4.2.1.17, 5.1.2.3, 5.3.3.8, 1.1.1.35
  a (3S)-3-hydroxyacyl-CoA + NAD(+) = a 3-oxoacyl-CoA + NADH + H(+) [RHEA:22432]
  a (3S)-3-hydroxyacyl-CoA = a (2E)-enoyl-CoA + H2O [RHEA:16105]
  a 4-saturated-(3S)-3-hydroxyacyl-CoA = a (3E)-enoyl-CoA + H2O [RHEA:20724]
  (3S)-3-hydroxybutanoyl-CoA = (3R)-3-hydroxybutanoyl-CoA [RHEA:21760]
  a (3Z)-enoyl-CoA = a 4-saturated (2E)-enoyl-CoA [RHEA:45900]
  a (3E)-enoyl-CoA = a 4-saturated (2E)-enoyl-CoA [RHEA:45228]
  Function: Involved in the aerobic and anaerobic degradation of long-chain fatty acids via beta-oxidation cycle. Catalyzes the formation of 3-oxoacyl-CoA from enoyl-CoA via L-3-hydroxyacyl-CoA. It can also use D-3-hydroxyacyl-CoA and cis-3-enoyl-CoA as substrate.
  Evidence for the pathway: by sequence model
